Pathway: heme O biosynthesis
Organism: Cupriavidus metallidurans (strain ATCC 43123 / DSM 2839 / NBRC 102507 / CH34) (Ralstonia metallidurans)

Class: Porphyrin-containing compound metabolism

Sub-pathway: heme O from protoheme
Step 1 of 1: Protoheme IX farnesyltransferase, gene ctaB (Rmet_0270), UniProt Q1LRS0, EC 2.5.1.141
  heme b + (2E,6E)-farnesyl diphosphate + H2O = Fe(II)-heme o + diphosphate [RHEA:28070]
  Location: Cell inner membrane; Multi-pass membrane protein
  Evidence for the pathway: by sequence model
